Ozone (part 20 of 46)
Homo sapiens, Comparative Toxicogenomics Database, MeSH D010126

- [Air Pollutants results in increased abundance of Ozone] which affects the expression of KLF16 mRNA (PMID 35430440)
- [Volatile Organic Compounds co-treated with Ozone] results in increased oxidation of KLF16 mRNA (PMID 32699268)
- [Air Pollutants results in increased abundance of Ozone] which affects the expression of KLF2 mRNA (PMID 35430440)
- [Acrolein co-treated with methacrylaldehyde co-treated with alpha-pinene co-treated with Ozone] results in decreased expression of KLF5 mRNA (PMID 32699268)
- [Air Pollutants results in increased abundance of [Acrolein co-treated with methacrylaldehyde co-treated with alpha-pinene co-treated with Ozone]] which results in decreased expression of KLF5 mRNA (PMID 32699268)
- [Volatile Organic Compounds co-treated with Ozone] results in decreased expression of KLF5 mRNA (PMID 32699268)
- [Acrolein co-treated with methacrylaldehyde co-treated with alpha-pinene co-treated with Ozone] results in decreased expression of KLF6 mRNA (PMID 32699268)
- [Air Pollutants results in increased abundance of [Acrolein co-treated with methacrylaldehyde co-treated with alpha-pinene co-treated with Ozone]] which results in decreased expression of KLF6 mRNA (PMID 32699268)
- [Volatile Organic Compounds co-treated with Ozone] results in decreased expression of KLF6 mRNA (PMID 32699268)
- [Acrolein co-treated with methacrylaldehyde co-treated with alpha-pinene co-treated with Ozone] results in increased oxidation of KLHDC4 mRNA (PMID 32699268)
- [Acrolein co-treated with methacrylaldehyde co-treated with Ozone] results in increased oxidation of KLHDC4 mRNA (PMID 32845096)
- [Air Pollutants results in increased abundance of [Acrolein co-treated with methacrylaldehyde co-treated with alpha-pinene co-treated with Ozone]] which results in increased oxidation of KLHDC4 mRNA (PMID 32699268)
- [Volatile Organic Compounds co-treated with Ozone] results in increased oxidation of KLHDC4 mRNA (PMID 32699268)
- [Acrolein co-treated with methacrylaldehyde co-treated with alpha-pinene co-treated with Ozone] results in decreased expression of KLHL13 mRNA (PMID 32699268)
- [Acrolein co-treated with methacrylaldehyde co-treated with Ozone] results in decreased expression of KLHL13 mRNA (PMID 32845096)
- [Air Pollutants results in increased abundance of [Acrolein co-treated with methacrylaldehyde co-treated with alpha-pinene co-treated with Ozone]] which results in decreased expression of KLHL13 mRNA (PMID 32699268)
- [Volatile Organic Compounds co-treated with Ozone] results in decreased expression of KLHL13 mRNA (PMID 32699268)
- [Air Pollutants results in increased abundance of Ozone] which affects the expression of KLHL17 mRNA (PMID 35430440)
- [Air Pollutants results in increased abundance of Ozone] which affects the expression of KLHL2 mRNA (PMID 35430440)
- [Acrolein co-treated with methacrylaldehyde co-treated with alpha-pinene co-treated with Ozone] results in decreased expression of and results in increased oxidation of KLHL21 mRNA (PMID 32699268)
- [Air Pollutants results in increased abundance of [Acrolein co-treated with methacrylaldehyde co-treated with alpha-pinene co-treated with Ozone]] which results in decreased expression of and results in increased oxidation of KLHL21 mRNA (PMID 32699268)
- [Air Pollutants results in increased abundance of Ozone] which affects the expression of KLHL21 mRNA (PMID 35430440)
- [Volatile Organic Compounds co-treated with Ozone] results in decreased expression of and results in increased oxidation of KLHL21 mRNA (PMID 32699268)
- [Air Pollutants results in increased abundance of Ozone] which affects the expression of KLHL23 mRNA (PMID 35430440)
- [Air Pollutants results in increased abundance of Ozone] which affects the methylation of KLHL35 exon (PMID 35500859)
- [Acrolein co-treated with methacrylaldehyde co-treated with alpha-pinene co-treated with Ozone] results in increased expression of KLHL42 mRNA (PMID 32699268)
- [Air Pollutants results in increased abundance of [Acrolein co-treated with methacrylaldehyde co-treated with alpha-pinene co-treated with Ozone]] which results in increased expression of KLHL42 mRNA (PMID 32699268)
- [Volatile Organic Compounds co-treated with Ozone] results in increased expression of KLHL42 mRNA (PMID 32699268)
- [Air Pollutants results in increased abundance of Ozone] which affects the expression of KMT2B mRNA (PMID 35430440)
- [Air Pollutants results in increased abundance of Ozone] which affects the expression of KMT2C mRNA (PMID 35430440)
- [Air Pollutants results in increased abundance of Ozone] which affects the expression of KMT2D mRNA (PMID 35430440)
- [Acrolein co-treated with methacrylaldehyde co-treated with alpha-pinene co-treated with Ozone] results in increased oxidation of KMT5B mRNA (PMID 32699268)
- [Air Pollutants results in increased abundance of [Acrolein co-treated with methacrylaldehyde co-treated with alpha-pinene co-treated with Ozone]] which results in increased oxidation of KMT5B mRNA (PMID 32699268)
- [Volatile Organic Compounds co-treated with Ozone] results in increased oxidation of KMT5B mRNA (PMID 32699268)
- [Air Pollutants results in increased abundance of Ozone] which affects the expression of KMT5C mRNA (PMID 35430440)
- [Acrolein co-treated with methacrylaldehyde co-treated with alpha-pinene co-treated with Ozone] results in increased oxidation of KNSTRN mRNA (PMID 32699268)
- [Air Pollutants results in increased abundance of [Acrolein co-treated with methacrylaldehyde co-treated with alpha-pinene co-treated with Ozone]] which results in increased oxidation of KNSTRN mRNA (PMID 32699268)
- [Volatile Organic Compounds co-treated with Ozone] results in increased oxidation of KNSTRN mRNA (PMID 32699268)
- [Air Pollutants results in increased abundance of Ozone] which affects the expression of KPNA4 mRNA (PMID 35430440)
- [Acrolein co-treated with methacrylaldehyde co-treated with alpha-pinene co-treated with Ozone] results in increased oxidation of KPNB1 mRNA (PMID 32699268)
- [Air Pollutants results in increased abundance of [Acrolein co-treated with methacrylaldehyde co-treated with alpha-pinene co-treated with Ozone]] which results in increased oxidation of KPNB1 mRNA (PMID 32699268)
- [Volatile Organic Compounds co-treated with Ozone] results in increased oxidation of KPNB1 mRNA (PMID 32699268)
- [Air Pollutants results in increased abundance of Ozone] which affects the expression of KRABD2 mRNA (PMID 35430440)
- [Oxygen co-treated with Ozone co-treated with Cannabidiol] results in decreased expression of KRAS mRNA (PMID 32992648)
- [Oxygen co-treated with Ozone] results in decreased expression of KRAS mRNA (PMID 32992648)
- [Air Pollutants results in increased abundance of Ozone] which affects the expression of KRCC1 mRNA (PMID 35430440)
- [Acrolein co-treated with methacrylaldehyde co-treated with alpha-pinene co-treated with Ozone] results in decreased expression of KRI1 mRNA (PMID 32699268)
- [Air Pollutants results in increased abundance of [Acrolein co-treated with methacrylaldehyde co-treated with alpha-pinene co-treated with Ozone]] which results in decreased expression of KRI1 mRNA (PMID 32699268)
- [Volatile Organic Compounds co-treated with Ozone] results in decreased expression of KRI1 mRNA (PMID 32699268)
- [Acrolein co-treated with methacrylaldehyde co-treated with alpha-pinene co-treated with Ozone] results in increased expression of KRIT1 mRNA (PMID 32699268)
- [Air Pollutants results in increased abundance of [Acrolein co-treated with methacrylaldehyde co-treated with alpha-pinene co-treated with Ozone]] which results in increased expression of KRIT1 mRNA (PMID 32699268)
- [Volatile Organic Compounds co-treated with Ozone] results in increased expression of KRIT1 mRNA (PMID 32699268)
- [Acrolein co-treated with methacrylaldehyde co-treated with alpha-pinene co-treated with Ozone] affects the expression of KRT18 mRNA (PMID 32699268)
- [Air Pollutants results in increased abundance of [Acrolein co-treated with methacrylaldehyde co-treated with alpha-pinene co-treated with Ozone]] which affects the expression of KRT18 mRNA (PMID 32699268)
- [Volatile Organic Compounds co-treated with Ozone] affects the expression of KRT18 mRNA (PMID 32699268)
- [Air Pollutants results in increased abundance of Ozone] which results in decreased expression of KRT19 mRNA (PMID 29791759)
- [Acrolein co-treated with methacrylaldehyde co-treated with alpha-pinene co-treated with Ozone] results in increased oxidation of KRT5 mRNA (PMID 32699268)
- [Air Pollutants results in increased abundance of [Acrolein co-treated with methacrylaldehyde co-treated with alpha-pinene co-treated with Ozone]] which results in increased oxidation of KRT5 mRNA (PMID 32699268)
- [Volatile Organic Compounds co-treated with Ozone] results in increased oxidation of KRT5 mRNA (PMID 32699268)
- [Acrolein co-treated with methacrylaldehyde co-treated with alpha-pinene co-treated with Ozone] results in increased oxidation of KRT7 mRNA (PMID 32699268)
- [Air Pollutants results in increased abundance of [Acrolein co-treated with methacrylaldehyde co-treated with alpha-pinene co-treated with Ozone]] which results in increased oxidation of KRT7 mRNA (PMID 32699268)
- [[Ozone results in increased oxidation of dimethylselenide] which results in decreased expression of KRT7-AS mRNA] which results in decreased expression of KRT7 mRNA (PMID 33656867)
- [Volatile Organic Compounds co-treated with Ozone] results in increased oxidation of KRT7 mRNA (PMID 32699268)
- [Ozone results in increased oxidation of dimethylselenide] which results in decreased expression of KRT7-AS mRNA (PMID 33656867)
- [Acrolein co-treated with methacrylaldehyde co-treated with alpha-pinene co-treated with Ozone] results in decreased expression of KTN1 mRNA (PMID 32699268)
- [Air Pollutants results in increased abundance of [Acrolein co-treated with methacrylaldehyde co-treated with alpha-pinene co-treated with Ozone]] which results in decreased expression of KTN1 mRNA (PMID 32699268)
- [Volatile Organic Compounds co-treated with Ozone] results in decreased expression of KTN1 mRNA (PMID 32699268)
- [Acrolein co-treated with methacrylaldehyde co-treated with alpha-pinene co-treated with Ozone] results in increased oxidation of KXD1 mRNA (PMID 32699268)
- [Air Pollutants results in increased abundance of [Acrolein co-treated with methacrylaldehyde co-treated with alpha-pinene co-treated with Ozone]] which results in increased oxidation of KXD1 mRNA (PMID 32699268)
- [Air Pollutants results in increased abundance of Ozone] which affects the expression of KXD1 mRNA (PMID 35430440)
- [Volatile Organic Compounds co-treated with Ozone] results in increased oxidation of KXD1 mRNA (PMID 32699268)
- [Acrolein co-treated with methacrylaldehyde co-treated with alpha-pinene co-treated with Ozone] results in increased oxidation of LAD1 mRNA (PMID 32699268)
- [Air Pollutants results in increased abundance of [Acrolein co-treated with methacrylaldehyde co-treated with alpha-pinene co-treated with Ozone]] which results in increased oxidation of LAD1 mRNA (PMID 32699268)
- [Volatile Organic Compounds co-treated with Ozone] results in increased oxidation of LAD1 mRNA (PMID 32699268)
- [Air Pollutants results in increased abundance of Ozone] which affects the expression of LAIR1 mRNA (PMID 35430440)
- [Acrolein co-treated with methacrylaldehyde co-treated with alpha-pinene co-treated with Ozone] results in decreased expression of and results in increased oxidation of LAMA3 mRNA (PMID 32699268)
- [Air Pollutants results in increased abundance of [Acrolein co-treated with methacrylaldehyde co-treated with alpha-pinene co-treated with Ozone]] which results in decreased expression of and results in increased oxidation of LAMA3 mRNA (PMID 32699268)
- [Volatile Organic Compounds co-treated with Ozone] results in decreased expression of and results in increased oxidation of LAMA3 mRNA (PMID 32699268)
- [Acrolein co-treated with methacrylaldehyde co-treated with alpha-pinene co-treated with Ozone] results in decreased expression of LAMB1 mRNA (PMID 32699268)
- [Air Pollutants results in increased abundance of [Acrolein co-treated with methacrylaldehyde co-treated with alpha-pinene co-treated with Ozone]] which results in decreased expression of LAMB1 mRNA (PMID 32699268)
- [Volatile Organic Compounds co-treated with Ozone] results in decreased expression of LAMB1 mRNA (PMID 32699268)
- [Acrolein co-treated with methacrylaldehyde co-treated with alpha-pinene co-treated with Ozone] results in increased oxidation of LAMB3 mRNA (PMID 32699268)
- [Air Pollutants results in increased abundance of [Acrolein co-treated with methacrylaldehyde co-treated with alpha-pinene co-treated with Ozone]] which results in increased oxidation of LAMB3 mRNA (PMID 32699268)
- [Volatile Organic Compounds co-treated with Ozone] results in increased oxidation of LAMB3 mRNA (PMID 32699268)
- [Air Pollutants results in increased abundance of Ozone] which affects the expression of LAMP2 mRNA (PMID 35430440)
- [Air Pollutants results in increased abundance of Ozone] which results in increased expression of LAMP3 mRNA (PMID 26035830)
- [Air Pollutants results in increased abundance of Ozone] which affects the expression of LAMTOR3 mRNA (PMID 35430440)
- [Air Pollutants results in increased abundance of Ozone] which affects the expression of LAMTOR4 mRNA (PMID 35430440)
- [Air Pollutants results in increased abundance of Ozone] which affects the expression of LAPTM4A mRNA (PMID 35430440)
- [Air Pollutants results in increased abundance of Ozone] which affects the expression of LAPTM5 mRNA (PMID 35430440)
- [Acrolein co-treated with methacrylaldehyde co-treated with alpha-pinene co-treated with Ozone] results in increased expression of LARP4 mRNA (PMID 32699268)
- [Air Pollutants results in increased abundance of [Acrolein co-treated with methacrylaldehyde co-treated with alpha-pinene co-treated with Ozone]] which results in increased expression of LARP4 mRNA (PMID 32699268)
- [Volatile Organic Compounds co-treated with Ozone] results in increased expression of LARP4 mRNA (PMID 32699268)
- [Air Pollutants results in increased abundance of Ozone] which affects the expression of LARP4B mRNA (PMID 35430440)
- [Acrolein co-treated with methacrylaldehyde co-treated with alpha-pinene co-treated with Ozone] results in decreased expression of LAT2 mRNA (PMID 32699268)
- [Air Pollutants results in increased abundance of [Acrolein co-treated with methacrylaldehyde co-treated with alpha-pinene co-treated with Ozone]] which results in decreased expression of LAT2 mRNA (PMID 32699268)
- [Volatile Organic Compounds co-treated with Ozone] results in decreased expression of LAT2 mRNA (PMID 32699268)
- [Air Pollutants results in increased abundance of Ozone] which affects the expression of LBHD1 mRNA (PMID 35430440)
- [Acrolein co-treated with methacrylaldehyde co-treated with alpha-pinene co-treated with Ozone] results in increased expression of LBR mRNA (PMID 32699268)
- [Acrolein co-treated with methacrylaldehyde co-treated with Ozone] results in increased expression of LBR mRNA (PMID 32845096)
- [Air Pollutants results in increased abundance of [Acrolein co-treated with methacrylaldehyde co-treated with alpha-pinene co-treated with Ozone]] which results in increased expression of LBR mRNA (PMID 32699268)
- [Volatile Organic Compounds co-treated with Ozone] results in increased expression of LBR mRNA (PMID 32699268)
- [[Ozone results in increased oxidation of dimethylselenide] which results in increased expression of LBX2-AS1 mRNA] which results in increased expression of LBX2 mRNA (PMID 33656867)
- [Ozone results in increased oxidation of dimethylselenide] which results in increased expression of LBX2-AS1 mRNA (PMID 33656867)
- [[Ozone results in increased oxidation of dimethylselenide] which results in increased expression of LBX2-AS1 mRNA] which results in increased expression of TLX2 mRNA (PMID 33656867)
- [Acrolein co-treated with methacrylaldehyde co-treated with alpha-pinene co-treated with Ozone] results in increased oxidation of LCMT1 mRNA (PMID 32699268)
- [Air Pollutants results in increased abundance of [Acrolein co-treated with methacrylaldehyde co-treated with alpha-pinene co-treated with Ozone]] which results in increased oxidation of LCMT1 mRNA (PMID 32699268)
- [Volatile Organic Compounds co-treated with Ozone] results in increased oxidation of LCMT1 mRNA (PMID 32699268)
- [Air Pollutants results in increased abundance of Ozone] which affects the expression of LCMT2 mRNA (PMID 35430440)
- [Air Pollutants results in increased abundance of Ozone] which affects the expression of LDAH mRNA (PMID 35430440)
- [Air Pollutants results in increased abundance of Ozone] which results in increased secretion of LDHA protein (PMID 21621609)
- [Ascorbic Acid co-treated with alpha-Tocopherol co-treated with ferulic acid] inhibits the reaction [[Ozone co-treated with Oxygen] results in increased secretion of LDHA protein] (PMID 26270818)
- [Ozone co-treated with Oxygen] results in increased secretion of LDHA protein (PMID 26270818)
- [Acrolein co-treated with methacrylaldehyde co-treated with alpha-pinene co-treated with Ozone] results in decreased expression of LDLR mRNA (PMID 32699268)
- [Air Pollutants results in increased abundance of [Acrolein co-treated with methacrylaldehyde co-treated with alpha-pinene co-treated with Ozone]] which results in decreased expression of LDLR mRNA (PMID 32699268)
- [Volatile Organic Compounds co-treated with Ozone] results in decreased expression of LDLR mRNA (PMID 32699268)
- [Acrolein co-treated with methacrylaldehyde co-treated with alpha-pinene co-treated with Ozone] results in increased expression of LENG8 mRNA (PMID 32699268)
- [Acrolein co-treated with methacrylaldehyde co-treated with Ozone] results in increased expression of LENG8 mRNA (PMID 32845096)
- [Air Pollutants results in increased abundance of [Acrolein co-treated with methacrylaldehyde co-treated with alpha-pinene co-treated with Ozone]] which results in increased expression of LENG8 mRNA (PMID 32699268)
- [Volatile Organic Compounds co-treated with Ozone] results in increased expression of LENG8 mRNA (PMID 32699268)
- [Acrolein co-treated with methacrylaldehyde co-treated with alpha-pinene co-treated with Ozone] results in increased expression of and results in increased oxidation of LEPR mRNA (PMID 32699268)
- [Acrolein co-treated with methacrylaldehyde co-treated with Ozone] results in increased expression of LEPR mRNA (PMID 32845096)
- [Air Pollutants results in increased abundance of [Acrolein co-treated with methacrylaldehyde co-treated with alpha-pinene co-treated with Ozone]] which results in increased expression of and results in increased oxidation of LEPR mRNA (PMID 32699268)
- [Volatile Organic Compounds co-treated with Ozone] results in increased expression of and results in increased oxidation of LEPR mRNA (PMID 32699268)
- [Acrolein co-treated with methacrylaldehyde co-treated with alpha-pinene co-treated with Ozone] results in increased expression of LEPROTL1 mRNA (PMID 32699268)
- [Air Pollutants results in increased abundance of [Acrolein co-treated with methacrylaldehyde co-treated with alpha-pinene co-treated with Ozone]] which results in increased expression of LEPROTL1 mRNA (PMID 32699268)
- [Volatile Organic Compounds co-treated with Ozone] results in increased expression of LEPROTL1 mRNA (PMID 32699268)
- [Acrolein co-treated with methacrylaldehyde co-treated with alpha-pinene co-treated with Ozone] affects the expression of LETMD1 mRNA (PMID 32699268)
- [Acrolein co-treated with methacrylaldehyde co-treated with Ozone] results in decreased expression of LETMD1 mRNA (PMID 32845096)
- [Air Pollutants results in increased abundance of [Acrolein co-treated with methacrylaldehyde co-treated with alpha-pinene co-treated with Ozone]] which affects the expression of LETMD1 mRNA (PMID 32699268)
- [Volatile Organic Compounds co-treated with Ozone] affects the expression of LETMD1 mRNA (PMID 32699268)
- [Acrolein co-treated with methacrylaldehyde co-treated with alpha-pinene co-treated with Ozone] results in increased oxidation of LGALS3BP mRNA (PMID 32699268)
- [Air Pollutants results in increased abundance of [Acrolein co-treated with methacrylaldehyde co-treated with alpha-pinene co-treated with Ozone]] which results in increased oxidation of LGALS3BP mRNA (PMID 32699268)
- [Volatile Organic Compounds co-treated with Ozone] results in increased oxidation of LGALS3BP mRNA (PMID 32699268)
- [Acrolein co-treated with methacrylaldehyde co-treated with alpha-pinene co-treated with Ozone] results in decreased expression of LGALS8 mRNA (PMID 32699268)
- [Air Pollutants results in increased abundance of [Acrolein co-treated with methacrylaldehyde co-treated with alpha-pinene co-treated with Ozone]] which results in decreased expression of LGALS8 mRNA (PMID 32699268)
- [Air Pollutants results in increased abundance of Ozone] which affects the expression of LGALS8 mRNA (PMID 35430440)
- [Volatile Organic Compounds co-treated with Ozone] results in decreased expression of LGALS8 mRNA (PMID 32699268)
- [Acrolein co-treated with methacrylaldehyde co-treated with alpha-pinene co-treated with Ozone] results in increased oxidation of LGALSL mRNA (PMID 32699268)
- [Air Pollutants results in increased abundance of [Acrolein co-treated with methacrylaldehyde co-treated with alpha-pinene co-treated with Ozone]] which results in increased oxidation of LGALSL mRNA (PMID 32699268)
- [Volatile Organic Compounds co-treated with Ozone] results in increased oxidation of LGALSL mRNA (PMID 32699268)
- [Acrolein co-treated with methacrylaldehyde co-treated with alpha-pinene co-treated with Ozone] results in increased oxidation of LGMN mRNA (PMID 32699268)
- [Air Pollutants results in increased abundance of [Acrolein co-treated with methacrylaldehyde co-treated with alpha-pinene co-treated with Ozone]] which results in increased oxidation of LGMN mRNA (PMID 32699268)
- [Volatile Organic Compounds co-treated with Ozone] results in increased oxidation of LGMN mRNA (PMID 32699268)
- [Acrolein co-treated with methacrylaldehyde co-treated with alpha-pinene co-treated with Ozone] results in increased oxidation of LGR4 mRNA (PMID 32699268)
- [Air Pollutants results in increased abundance of [Acrolein co-treated with methacrylaldehyde co-treated with alpha-pinene co-treated with Ozone]] which results in increased oxidation of LGR4 mRNA (PMID 32699268)
- [Volatile Organic Compounds co-treated with Ozone] results in increased oxidation of LGR4 mRNA (PMID 32699268)
- [Acrolein co-treated with methacrylaldehyde co-treated with alpha-pinene co-treated with Ozone] results in decreased expression of LIF mRNA (PMID 32699268)
- [Air Pollutants results in increased abundance of [Acrolein co-treated with methacrylaldehyde co-treated with alpha-pinene co-treated with Ozone]] which results in decreased expression of LIF mRNA (PMID 32699268)
- [Aripiprazole co-treated with Ozone] results in increased expression of LIF mRNA (PMID 31476115)
- [[Ozone results in increased oxidation of dimethylselenide] which results in increased expression of LIF-AS1 mRNA] which results in increased expression of LIF mRNA (PMID 33656867)
- [Volatile Organic Compounds co-treated with Ozone] results in decreased expression of LIF mRNA (PMID 32699268)
- [Ozone results in increased oxidation of dimethylselenide] which results in increased expression of LIF-AS1 mRNA (PMID 33656867)
- [Acrolein co-treated with methacrylaldehyde co-treated with alpha-pinene co-treated with Ozone] results in decreased expression of LIFR mRNA (PMID 32699268)
- [Air Pollutants results in increased abundance of [Acrolein co-treated with methacrylaldehyde co-treated with alpha-pinene co-treated with Ozone]] which results in decreased expression of LIFR mRNA (PMID 32699268)
- [Volatile Organic Compounds co-treated with Ozone] results in decreased expression of LIFR mRNA (PMID 32699268)
- [Acrolein co-treated with methacrylaldehyde co-treated with alpha-pinene co-treated with Ozone] results in increased oxidation of LIG1 mRNA (PMID 32699268)
- [Air Pollutants results in increased abundance of [Acrolein co-treated with methacrylaldehyde co-treated with alpha-pinene co-treated with Ozone]] which results in increased oxidation of LIG1 mRNA (PMID 32699268)
- [Volatile Organic Compounds co-treated with Ozone] results in increased oxidation of LIG1 mRNA (PMID 32699268)
- [Acrolein co-treated with methacrylaldehyde co-treated with alpha-pinene co-treated with Ozone] results in decreased expression of LIG4 mRNA (PMID 32699268)
- [Acrolein co-treated with methacrylaldehyde co-treated with Ozone] results in decreased expression of LIG4 mRNA (PMID 32845096)
- [Air Pollutants results in increased abundance of [Acrolein co-treated with methacrylaldehyde co-treated with alpha-pinene co-treated with Ozone]] which results in decreased expression of LIG4 mRNA (PMID 32699268)
- [Volatile Organic Compounds co-treated with Ozone] results in decreased expression of LIG4 mRNA (PMID 32699268)
- [Acrolein co-treated with methacrylaldehyde co-treated with alpha-pinene co-treated with Ozone] results in increased oxidation of LIMA1 mRNA (PMID 32699268)
- [Acrolein co-treated with methacrylaldehyde co-treated with Ozone] results in increased oxidation of LIMA1 mRNA (PMID 32845096)
- [Air Pollutants results in increased abundance of [Acrolein co-treated with methacrylaldehyde co-treated with alpha-pinene co-treated with Ozone]] which results in increased oxidation of LIMA1 mRNA (PMID 32699268)
- [Volatile Organic Compounds co-treated with Ozone] results in increased oxidation of LIMA1 mRNA (PMID 32699268)
- [Acrolein co-treated with methacrylaldehyde co-treated with alpha-pinene co-treated with Ozone] results in increased oxidation of LIMCH1 mRNA (PMID 32699268)
- [Acrolein co-treated with methacrylaldehyde co-treated with Ozone] results in increased oxidation of LIMCH1 mRNA (PMID 32845096)
- [Air Pollutants results in increased abundance of [Acrolein co-treated with methacrylaldehyde co-treated with alpha-pinene co-treated with Ozone]] which results in increased oxidation of LIMCH1 mRNA (PMID 32699268)
- [Volatile Organic Compounds co-treated with Ozone] results in increased oxidation of LIMCH1 mRNA (PMID 32699268)
- [Air Pollutants results in increased abundance of Ozone] which affects the methylation of LIME1 intron (PMID 35500859)
- [Air Pollutants results in increased abundance of Ozone] which affects the expression of LIMK2 mRNA (PMID 35430440)
- [Acrolein co-treated with methacrylaldehyde co-treated with alpha-pinene co-treated with Ozone] results in increased expression of LIN54 mRNA (PMID 32699268)
- [Air Pollutants results in increased abundance of [Acrolein co-treated with methacrylaldehyde co-treated with alpha-pinene co-treated with Ozone]] which results in increased expression of LIN54 mRNA (PMID 32699268)
- [Volatile Organic Compounds co-treated with Ozone] results in increased expression of LIN54 mRNA (PMID 32699268)
- [Acrolein co-treated with methacrylaldehyde co-treated with alpha-pinene co-treated with Ozone] results in decreased expression of LINC00472 mRNA (PMID 32699268)
- [Air Pollutants results in increased abundance of [Acrolein co-treated with methacrylaldehyde co-treated with alpha-pinene co-treated with Ozone]] which results in decreased expression of LINC00472 mRNA (PMID 32699268)
- [Volatile Organic Compounds co-treated with Ozone] results in decreased expression of LINC00472 mRNA (PMID 32699268)
- [Air Pollutants results in increased abundance of Ozone] which affects the methylation of LINC00494 gene (PMID 35835166)
- [Acrolein co-treated with methacrylaldehyde co-treated with alpha-pinene co-treated with Ozone] results in increased expression of LINC01278 mRNA (PMID 32699268)
- [Air Pollutants results in increased abundance of [Acrolein co-treated with methacrylaldehyde co-treated with alpha-pinene co-treated with Ozone]] which results in increased expression of LINC01278 mRNA (PMID 32699268)
- [Volatile Organic Compounds co-treated with Ozone] results in increased expression of LINC01278 mRNA (PMID 32699268)
- [Ozone results in increased oxidation of dimethylselenide] which results in increased expression of LINC01786 mRNA (PMID 33656867)
- [[Ozone results in increased oxidation of dimethylselenide] which results in increased expression of LINC01786 mRNA] which results in increased expression of SCNN1D mRNA (PMID 33656867)
- [Ozone results in increased oxidation of dimethylselenide] which results in increased expression of LINC01996 mRNA (PMID 33656867)
- [[Ozone results in increased oxidation of dimethylselenide] which results in increased expression of LINC01996 mRNA] which results in increased expression of SMTNL2 mRNA (PMID 33656867)
- [Ozone results in increased oxidation of dimethylselenide] which results in increased expression of LINC02481 mRNA (PMID 33656867)
- [[Ozone results in increased oxidation of dimethylselenide] which results in increased expression of LINC02481 mRNA] which results in increased expression of S100P mRNA (PMID 33656867)
- [Acrolein co-treated with methacrylaldehyde co-treated with alpha-pinene co-treated with Ozone] results in increased expression of LINC-PINT mRNA (PMID 32699268)
- [Air Pollutants results in increased abundance of [Acrolein co-treated with methacrylaldehyde co-treated with alpha-pinene co-treated with Ozone]] which results in increased expression of LINC-PINT mRNA (PMID 32699268)
- [Volatile Organic Compounds co-treated with Ozone] results in increased expression of LINC-PINT mRNA (PMID 32699268)
- [Air Pollutants results in increased abundance of Ozone] which affects the expression of LIPE mRNA (PMID 35430440)
